SEED subsystem: F0F1-type ATP synthase

F-type H+-ATPase (F0F1) and vacuolar type H+-ATPase (V0V1) are two classes of a superfamily of H+-translocatig ATPases. F0F1 is responsible for ATP synthesis and is present in inner membranes of mitochondria, thylakoid membranes of chloroplasts, and plasma membranes of bacteria. These enzymes are composed of a hydrophobic membrane part (F0) and a hydrophilic catalytic part (F1). F0 forms a proton channel across the membranes and is composed of at least three kinds of transmembrane subunits, one of which is the most evolutionarily conserved 8-kDa proteolipid subunit. F1, which can easily be separated from the membranes and shows ATPase activity, is composed of two kinds of nucleotide binding subunits,alpha and beta, and three minor subunits, gamma, delta, and epsilon with a stoichiometry alpha3beta3gamma,delta,epsilon. The gamma subunit penetrates the central cavity of the hexagonal alpha3beta3 like a shaft and rotates when F1 hydrolyzes ATP

=============Variant codes:==========================

A,B',C,alpha,beta,gamma,delta,epsilon,I 4.1
A,B,B',C,alpha,beta,gamma,delta,epsilon 2.0
A,B,B',C,alpha,beta,gamma,delta,epsilon,I 2.1
A,B,B',C,beta,gamma,I 9.2
A,B,B',alpha,beta,gamma,delta,epsilon 3.0
A,B,B',alpha,beta,gamma,delta,epsilon,I 3.1
A,B,C,alpha,beta,gamma,delta 9.1
A,B,C,alpha,beta,gamma,delta,epsilon 1.0
A,B,C,alpha,beta,gamma,delta,epsilon,I 1.1
A,B,alpha,beta,gamma,delta,epsilon 5.0
A,C,alpha,beta,gamma,delta,epsilon 9.6
B,B',C,alpha,beta,gamma,delta,epsilon 6.0
B,C,alpha,beta,gamma,delta,epsilon 9.7
B,C,beta,gamma,epsilon 9.8